A mathematical model (Homo sapiens)

1587. UDP_glucuronate@cyto + UMP@micro <=> UDP_glucuronate@micro + UMP@cyto : UDP_glucuronate [cyto] + UMP [micro] <=> UDP_glucuronate [micro] + UMP [cyto]
1588. Cytosine __> Uracil + NH3 : Cytosine [cyto] => Uracil [cyto] + NH3 [cyto]
1589. UDP_glucuronate@cyto __> UDP_glucuronate@endo : UDP_glucuronate [cyto] => UDP_glucuronate [micro]
1590. 2,5_Diaminopyrimidine nucleoside triphosphate __> 2,5_Diamino_6__5_triphosphoryl_3,4_trihydroxy_2_oxopentyl__ amino_4_oxopyrimidine : 2,5_Diaminopyrimidine nucleoside triphosphate [cyto] => 2,5_Diamino_6__5_triphosphoryl_3,4_trihydroxy_2_oxopentyl__ amino_4_oxopyrimidine [cyto]
1591. ATP + 5_Formyl_THF __> ADP + 5,10_Methenyl_THF : ATP [cyto] + 5_Formyl_THF [cyto] => ADP [cyto] + 5,10_Methenyl_THF [cyto]
1592. Deoxyuridine@ext __> Deoxyuridine@cyto : Deoxyuridine [ext] => Deoxyuridine [cyto]
1593. Hydracrylate + NAD+ __> NADH + 3_Oxopropanoate : Hydracrylate [mito] + NAD+ [mito] => NADH [mito] + 3_Oxopropanoate [mito]
1594. Eicosapentaenoic_acid@ext + atp@cyto __> Eicosapentaenoic_acid@cyto + adp@cyto : Eicosapentaenoic_acid [ext] + ATP [cyto] => Eicosapentaenoic_acid [cyto] + ADP [cyto]
1595. Cholesterol_ester_dihomogla __> Cholesterol_ester_pool : Cholesterol_ester_dihomogla [lyso] => Cholesterol_ester_pool [lyso]
1596. Cholesterol_ester_dihomogla __> Cholesterol_ester_pool : Cholesterol_ester_dihomogla [cyto] => Cholesterol_ester_pool [cyto]
1597. Docosapentaenoyl_CoA + DG180_181 __> TAG180_181_225 + CoA : Docosapentaenoyl_CoA [cyto] + DG180_181 [cyto] => TAG180_181_225 [cyto] + CoA [cyto]
1598. CDP_choline + DG182_202 __> PC182_202 + CMP : CDP_choline [cyto] + DG182_202 [cyto] => PC182_202 [cyto] + CMP [cyto]
1599. _R__3_Hydroxybutanoyl_ACP <=> But_2_enoyl_ACP : _R__3_Hydroxybutanoyl_ACP [cyto] <=> But_2_enoyl_ACP [cyto]
1600. Eicosapentaenoic_acid + 2 NADPH + Malonyl_CoA __> Docosapentaenoic_acid + CoA + 2 NADP+ : Eicosapentaenoic_acid [micro] + 2 NADPH [micro] + Malonyl_CoA [micro] => Docosapentaenoic_acid [micro] + CoA [micro] + 2 NADP+ [micro]
1601. UDP_N_acetylglucosamine <=> UDP_N_acetyl_D_galactosamine : UDP_N_acetylglucosamine [cyto] <=> UDP_N_acetyl_D_galactosamine [cyto]
1602. ATP + Histidine + beta_Alanine __> AMP + Carnosine : ATP [cyto] + Histidine [cyto] + beta_Alanine [cyto] => AMP [cyto] + Carnosine [cyto]
1603. Lignoceroyl_CoA@cyto + ATP@cyto __> Lignoceroyl_CoA@peroxy + ADP@cyto : Lignoceroyl_CoA [cyto] + ATP [cyto] => Lignoceroyl_CoA [peroxy] + ADP [cyto]
1604. ATP + Guanosine __> ADP + GMP : ATP [mito] + Guanosine [mito] => ADP [mito] + GMP [mito]
1605. 3_Ureidoisobutyrate __> D_3_Amino_isobutanoate + NH3 : 3_Ureidoisobutyrate [cyto] => D_3_Amino_isobutanoate [cyto] + NH3 [cyto]
1606. Mannose_6P <=> Fructose_6P : Mannose_6P [cyto] <=> Fructose_6P [cyto]
1607. PE225_226@cyto <=> PE225_226@micro : PE225_226 [cyto] <=> PE225_226 [micro]
1608. PE225_226@lyso <=> PE225_226@micro : PE225_226 [lyso] <=> PE225_226 [micro]
1609. GSH@cyto + atp@cyto __> GSH@ext + adp@cyto : GSH [cyto] + ATP [cyto] => GSH [ext] + ADP [cyto]
1610. PC160_161 + Cerd181_160 <=> DG160_161 + SM_d181_160 : PC160_161 [cyto] + Cerd181_160 [cyto] <=> DG160_161 [cyto] + SM_d181_160 [cyto]
1611. CDP_DG180_181 + Inositol __> PI180_181 + CMP : CDP_DG180_181 [cyto] + Inositol [cyto] => PI180_181 [cyto] + CMP [cyto]
1612. Histidine __> Urocanate + NH3 : Histidine [cyto] => Urocanate [cyto] + NH3 [cyto]
1613. decanoic_acid@ext + atp@cyto __> decanoic_acid@cyto + adp@cyto : decanoic_acid [ext] + ATP [cyto] => decanoic_acid [cyto] + ADP [cyto]
1614. 1,3DPG <=> DPG : 1,3DPG [cyto] <=> DPG [cyto]
1615. Oleate@ext + atp@cyto __> Oleate@cyto + adp@cyto : Oleate [ext] + ATP [cyto] => Oleate [cyto] + ADP [cyto]
1616. ATP + CoA + Oleate __> Oleoyl_CoA + AMP : ATP [cyto] + CoA [cyto] + Oleate [cyto] => Oleoyl_CoA [cyto] + AMP [cyto]
1617. Dihydrofolate + NADH __> THF + NAD+ : Dihydrofolate [cyto] + NADH [cyto] => THF [cyto] + NAD+ [cyto]
1618. NAD+ + O2 + N_Acetylneuraminate __> NeuNGc + NADH : NAD+ [cyto] + O2 [cyto] + N_Acetylneuraminate [cyto] => NeuNGc [cyto] + NADH [cyto]
1619. PE182_202 + Serine __> PS182_202 + Ethanolamine : PE182_202 [cyto] + Serine [cyto] => PS182_202 [cyto] + Ethanolamine [cyto]
1620. 4_Hydroxyphenylpyruvate + O2 __> Homogentisate : 4_Hydroxyphenylpyruvate [cyto] + O2 [cyto] => Homogentisate [cyto]
1621. CDP_DG225_226@lyso __> CDP_DG225_226@cyto : CDP_DG225_226 [lyso] => CDP_DG225_226 [cyto]
1622. UTP __> UDP : UTP [cyto] => UDP [cyto]
1623. dCMP __> dUMP + NH3 : dCMP [cyto] => dUMP [cyto] + NH3 [cyto]
1624. Xanthine@cyto <=> Xanthine@peroxy : Xanthine [cyto] <=> Xanthine [peroxy]
1625. Xanthine@cyto <=> Xanthine@mito : Xanthine [cyto] <=> Xanthine [mito]
1626. FAD + sn_Glycerol_3P __> DHAP + FADH2 : FAD [mito] + sn_Glycerol_3P [mito] => DHAP [mito] + FADH2 [mito]
1627. PE203_204 + Serine __> PS203_204 + Ethanolamine : PE203_204 [cyto] + Serine [cyto] => PS203_204 [cyto] + Ethanolamine [cyto]
1628. Acetyl adenylate + CoA <=> AMP + Acetyl_CoA : Acetyl adenylate [cyto] + CoA [cyto] <=> AMP [cyto] + Acetyl_CoA [cyto]
1629. 2_Oxobutyrate@cyto __> 2_Oxobutyrate@mito : 2_Oxobutyrate [cyto] => 2_Oxobutyrate [mito]
1630. TAG203_204_205 __> Eicosapentaenoic_acid + DG203_204 : TAG203_204_205 [cyto] => Eicosapentaenoic_acid [cyto] + DG203_204 [cyto]
1631. Citrate + CoA <=> Acetyl_CoA + OAA : Citrate [mito] + CoA [mito] <=> Acetyl_CoA [mito] + OAA [mito]
1632. 5alpha_Cholesta_7,24_dien_3beta_ol + NADPH + O2 __> 7_Dehydrodesmosterol + NADP+ : 5alpha_Cholesta_7,24_dien_3beta_ol [peroxy] + NADPH [peroxy] + O2 [peroxy] => 7_Dehydrodesmosterol [peroxy] + NADP+ [peroxy]
1633. 5alpha_Cholesta_7,24_dien_3beta_ol + NADPH + O2 __> 7_Dehydrodesmosterol + NADP+ : 5alpha_Cholesta_7,24_dien_3beta_ol [micro] + NADPH [micro] + O2 [micro] => 7_Dehydrodesmosterol [micro] + NADP+ [micro]
1634. Oleoyl_CoA + DG180_181 __> TAG180_181_181 + CoA : Oleoyl_CoA [cyto] + DG180_181 [cyto] => TAG180_181_181 [cyto] + CoA [cyto]
1635. PS_pool __> PS160_161 : PS_pool [lyso] => PS160_161 [lyso]
1636. NADPH + _2E__Tetradecenoyl_ACP __> Tetradecanoyl_ACP + NADP+ : NADPH [cyto] + _2E__Tetradecenoyl_ACP [cyto] => Tetradecanoyl_ACP [cyto] + NADP+ [cyto]
1637. _2E__Octadecenoyl_ACP + NADPH __> Stearoyl_ACP + NADP+ : _2E__Octadecenoyl_ACP [cyto] + NADPH [cyto] => Stearoyl_ACP [cyto] + NADP+ [cyto]
1638. 3_Hydroxy_N6,N6,N6_trimethyl_L_lysine __> 4_Trimethylammoniobutanal + Glycine : 3_Hydroxy_N6,N6,N6_trimethyl_L_lysine [mito] => 4_Trimethylammoniobutanal [mito] + Glycine [mito]
1639. D_3_Hydroxydodecanoyl_ACP <=> _2E__Dodecenoyl_ACP : D_3_Hydroxydodecanoyl_ACP [cyto] <=> _2E__Dodecenoyl_ACP [cyto]
1640. TAG182_202_226 __> Docosahexaenoic_acid + DG182_202 : TAG182_202_226 [cyto] => Docosahexaenoic_acid [cyto] + DG182_202 [cyto]
1641. Dihydrofolate + NADPH __> THF + NADP+ : Dihydrofolate [cyto] + NADPH [cyto] => THF [cyto] + NADP+ [cyto]
1642. Tryptophan + O2 __> L_Formylkynurenine : Tryptophan [cyto] + O2 [cyto] => L_Formylkynurenine [cyto]
1643. TAG160_161_204 __> Eicosatetraenoic_acid + DG160_161 : TAG160_161_204 [cyto] => Eicosatetraenoic_acid [cyto] + DG160_161 [cyto]
1644. ATP + Fructose __> ADP + Fructose_1P : ATP [cyto] + Fructose [cyto] => ADP [cyto] + Fructose_1P [cyto]
1645. Lysine + SAM __> Protein N6_methyl_L_lysine + SAH : Lysine [cyto] + SAM [cyto] => Protein N6_methyl_L_lysine [cyto] + SAH [cyto]
1646. UDP_glucose <=> UDP_galactose : UDP_glucose [cyto] <=> UDP_galactose [cyto]
1647. 2_Lysolecithin_pool __> LPC160_00 : 2_Lysolecithin_pool [lyso] => LPC160_00 [lyso]
1648. Deoxythymidine <=> Thymine + 2_Deoxy_D_ribose_1P : Deoxythymidine [cyto] <=> Thymine [cyto] + 2_Deoxy_D_ribose_1P [cyto]
1649. 5_Methyl_THF@ext <=> 5_Methyl_THF@cyto : 5_Methyl_THF [ext] <=> 5_Methyl_THF [cyto]
1650. dTDP __> dTMP : dTDP [cyto] => dTMP [cyto]
1651. CDP_choline + DG182_203 __> PC182_203 + CMP : CDP_choline [cyto] + DG182_203 [cyto] => PC182_203 [cyto] + CMP [cyto]
1652. Zymosterol + NADPH __> Cholestenol + NADP+ : Zymosterol [micro] + NADPH [micro] => Cholestenol [micro] + NADP+ [micro]
1653. 4 CoA + 4 FAD + 4 NAD+ + Decanoyl_CoA __> 5 Acetyl_CoA + 4 FADH2 + 4 NADH : 4 CoA [mito] + 4 FAD [mito] + 4 NAD+ [mito] + Decanoyl_CoA [mito] => 5 Acetyl_CoA [mito] + 4 FADH2 [mito] + 4 NADH [mito]
1654. Glycogenin_G4G7 __> 3 Glucose_1P + Glycogenin_G4G4 : Glycogenin_G4G7 [cyto] => 3 Glucose_1P [cyto] + Glycogenin_G4G4 [cyto]
1655. ADP + PEP __> ATP + Pyruvate : ADP [cyto] + PEP [cyto] => ATP [cyto] + Pyruvate [cyto]
1656. AIR __> 5_Phosphoribosyl_4_carboxy_5_aminoimidazole : AIR [cyto] => 5_Phosphoribosyl_4_carboxy_5_aminoimidazole [cyto]
1657. ATP + Deoxyadenosine __> ADP + dAMP : ATP [cyto] + Deoxyadenosine [cyto] => ADP [cyto] + dAMP [cyto]
1658. Cholesterol_ester_laur __> Cholesterol + lauric_acid : Cholesterol_ester_laur [lyso] => Cholesterol [lyso] + lauric_acid [lyso]
1659. Cysteamine + O2 <=> Hypotaurine : Cysteamine [cyto] + O2 [cyto] <=> Hypotaurine [cyto]
1660. ATP + 3PG <=> ADP + 1,3DPG : ATP [cyto] + 3PG [cyto] <=> ADP [cyto] + 1,3DPG [cyto]
1661. SAM + Ethanolamine_P <=> SAH + N_Methylethanolamine_P : SAM [cyto] + Ethanolamine_P [cyto] <=> SAH [cyto] + N_Methylethanolamine_P [cyto]
1662. 4__2_Amino_3_hydroxyphenyl__2,4_dioxobutanoate <=> Xanthurenate : 4__2_Amino_3_hydroxyphenyl__2,4_dioxobutanoate [cyto] <=> Xanthurenate [cyto]
1663. Glutamate + NADP+ __> AKG + NADPH + NH3 : Glutamate [mito] + NADP+ [mito] => AKG [mito] + NADPH [mito] + NH3 [mito]
1664. Elaidate@ext + atp@cyto __> Elaidate@cyto + adp@cyto : Elaidate [ext] + ATP [cyto] => Elaidate [cyto] + ADP [cyto]
1665. ATP + Riboflavin __> ADP + FMN : ATP [cyto] + Riboflavin [cyto] => ADP [cyto] + FMN [cyto]
1666. PC_pool __> PC160_161 : PC_pool [lyso] => PC160_161 [lyso]
1667. 3PG + NAD+ __> 3_Phosphonooxypyruvate + NADH : 3PG [cyto] + NAD+ [cyto] => 3_Phosphonooxypyruvate [cyto] + NADH [cyto]
1668. NADPH + Acetoacetyl_ACP __> _R__3_Hydroxybutanoyl_ACP + NADP+ : NADPH [cyto] + Acetoacetyl_ACP [cyto] => _R__3_Hydroxybutanoyl_ACP [cyto] + NADP+ [cyto]
1669. PE182_202 __> DG182_202_P + Ethanolamine : PE182_202 [cyto] => DG182_202_P [cyto] + Ethanolamine [cyto]
1670. NADPH + _2E__Hexenoyl_ACP __> Hexanoyl_ACP + NADP+ : NADPH [cyto] + _2E__Hexenoyl_ACP [cyto] => Hexanoyl_ACP [cyto] + NADP+ [cyto]
1671. Fructose_1,6PP <=> DHAP + GAP : Fructose_1,6PP [cyto] <=> DHAP [cyto] + GAP [cyto]
1672. 5 CoA + FAD + 5 NAD+ + Stearidonoyl_CoA __> 5 Acetyl_CoA + FADH2 + 5 NADH + Octanoyl_CoA : 5 CoA [mito] + FAD [mito] + 5 NAD+ [mito] + Stearidonoyl_CoA [mito] => 5 Acetyl_CoA [mito] + FADH2 [mito] + 5 NADH [mito] + Octanoyl_CoA [mito]
1673. AMP __> IMP + NH3 : AMP [cyto] => IMP [cyto] + NH3 [cyto]
1674. Acetaldehyde + NADP+ __> Acetate + NADPH : Acetaldehyde [cyto] + NADP+ [cyto] => Acetate [cyto] + NADPH [cyto]
1675. PS_pool __> PS225_226 : PS_pool [lyso] => PS225_226 [lyso]
1676. PC180_181 __> DG180_181_P + Choline : PC180_181 [cyto] => DG180_181_P [cyto] + Choline [cyto]
1677. NeuNGc + CTP __> CMP_NeuNGc : NeuNGc [cyto] + CTP [cyto] => CMP_NeuNGc [cyto]
1678. Decanoyl_CoA@cyto __> Decanoyl_CoA@mito : Decanoyl_CoA [cyto] => Decanoyl_CoA [mito]
1679. TAG203_204_226@cyto __> TAG203_204_226@golgi : TAG203_204_226 [cyto] => TAG203_204_226 [micro]
1680. TAG203_204_226@lyso __> TAG203_204_226@endo : TAG203_204_226 [lyso] => TAG203_204_226 [micro]
1681. Betaine + Homocysteine __> Dimethylglycine + Methionine : Betaine [cyto] + Homocysteine [cyto] => Dimethylglycine [cyto] + Methionine [cyto]
1682. 2_Oxoadipate + Lipoamide __> S_Glutaryldihydrolipoamide : 2_Oxoadipate [mito] + Lipoamide [mito] => S_Glutaryldihydrolipoamide [mito]
1683. Dihomo_gamma_linolenate + O2 + 2 Ferrocytochrome b5 __> Arachidonate + 2 Ferricytochrome b5 : Dihomo_gamma_linolenate [cyto] + O2 [cyto] + 2 Ferrocytochrome b5 [cyto] => Arachidonate [cyto] + 2 Ferricytochrome b5 [cyto]
1684. 5 CoA + 4 FAD + 5 NAD+ + Oleoyl_CoA __> 5 Acetyl_CoA + 4 FADH2 + 5 NADH + Octanoyl_CoA : 5 CoA [mito] + 4 FAD [mito] + 5 NAD+ [mito] + Oleoyl_CoA [mito] => 5 Acetyl_CoA [mito] + 4 FADH2 [mito] + 5 NADH [mito] + Octanoyl_CoA [mito]
1685. Putrescine@cyto <=> Putrescine@ext : Putrescine [cyto] <=> Putrescine [ext]
1686. Putrescine@mito <=> Putrescine@cyto : Putrescine [mito] <=> Putrescine [cyto]
1687. Ethanolamine_P + CTP <=> CDP_ethanolamine : Ethanolamine_P [cyto] + CTP [cyto] <=> CDP_ethanolamine [cyto]
1688. Docosatetraenoyl_CoA + DG180_181 __> TAG180_181_224 + CoA : Docosatetraenoyl_CoA [cyto] + DG180_181 [cyto] => TAG180_181_224 [cyto] + CoA [cyto]
1689. PGP182_181 __> PG182_181 : PGP182_181 [mito] => PG182_181 [mito]
1690. GSH <=> Glutamate + Cys_Gly : GSH [cyto] <=> Glutamate [cyto] + Cys_Gly [cyto]
1691. lauric_acid@ext + atp@cyto __> lauric_acid@cyto + adp@cyto : lauric_acid [ext] + ATP [cyto] => lauric_acid [cyto] + ADP [cyto]
1692. UTP __> UMP : UTP [cyto] => UMP [cyto]
1693. 2239 Alanine + 514 Cysteine + 1732 Aspartate + 3358 Glutamate + 901 Phenylalanine + 2081 Glycine + 466 Histidine + 2033 Isoleucine + 3038 Lysine + 2130 Leucine + 423 Methionine + 1105 Asparagine + 2709 Proline + 971 Glutamine + 1666 Arginine + 2489 Serine + 2621 Threonine + 3265 Valine + 469 Tryptophan + 1003 Tyrosine __> Titin : 2239 Alanine [cyto] + 514 Cysteine [cyto] + 1732 Aspartate [cyto] + 3358 Glutamate [cyto] + 901 Phenylalanine [cyto] + 2081 Glycine [cyto] + 466 Histidine [cyto] + 2033 Isoleucine [cyto] + 3038 Lysine [cyto] + 2130 Leucine [cyto] + 423 Methionine [cyto] + 1105 Asparagine [cyto] + 2709 Proline [cyto] + 971 Glutamine [cyto] + 1666 Arginine [cyto] + 2489 Serine [cyto] + 2621 Threonine [cyto] + 3265 Valine [cyto] + 469 Tryptophan [cyto] + 1003 Tyrosine [cyto] => Titin [cyto]
1694. Eicosatetraenoic_acid@ext + atp@cyto __> Eicosatetraenoic_acid@cyto + adp@cyto : Eicosatetraenoic_acid [ext] + ATP [cyto] => Eicosatetraenoic_acid [cyto] + ADP [cyto]
1695. PC203_204 __> DG203_204_P + Choline : PC203_204 [cyto] => DG203_204_P [cyto] + Choline [cyto]
1696. But_2_enoyl_ACP + NADPH __> Butyryl_ACP + NADP+ : But_2_enoyl_ACP [cyto] + NADPH [cyto] => Butyryl_ACP [cyto] + NADP+ [cyto]
1697. CDP_DG204_182 + sn_Glycerol_3P __> PGP204_182 + CMP : CDP_DG204_182 [mito] + sn_Glycerol_3P [mito] => PGP204_182 [mito] + CMP [mito]
1698. NAD+ + Saccharopine __> Glutamate + 2_Aminoadipate 6_semialdehyde + NADH : NAD+ [mito] + Saccharopine [mito] => Glutamate [mito] + 2_Aminoadipate 6_semialdehyde [mito] + NADH [mito]
1699. Quinolinate + PRPP __> Nicotinate ribonucleotide : Quinolinate [cyto] + PRPP [cyto] => Nicotinate ribonucleotide [cyto]
1700. CTP + DG203_182_P __> CDP_DG203_182 : CTP [mito] + DG203_182_P [mito] => CDP_DG203_182 [mito]
1701. CTP + DG203_182_P __> CDP_DG203_182 : CTP [cyto] + DG203_182_P [cyto] => CDP_DG203_182 [cyto]
1702. TAG182_202_203 __> Dihomo_gamma_linolenate + DG182_202 : TAG182_202_203 [cyto] => Dihomo_gamma_linolenate [cyto] + DG182_202 [cyto]
1703. Stearoyl_CoA@cyto __> Stearoyl_CoA@mito : Stearoyl_CoA [cyto] => Stearoyl_CoA [mito]
1704. Nicotinate ribonucleotide <=> Nicotinate + PRPP : Nicotinate ribonucleotide [cyto] <=> Nicotinate [cyto] + PRPP [cyto]
1705. 29 Alanine + 6 Cysteine + 22 Aspartate + 28 Glutamate + 12 Phenylalanine + 28 Glycine + 9 Histidine + 30 Isoleucine + 19 Lysine + 27 Leucine + 16 Methionine + 12 Asparagine + 19 Proline + 11 Glutamine + 18 Arginine + 24 Serine + 26 Threonine + 21 Valine + 4 Tryptophan + 16 Tyrosine __> Actin : 29 Alanine [cyto] + 6 Cysteine [cyto] + 22 Aspartate [cyto] + 28 Glutamate [cyto] + 12 Phenylalanine [cyto] + 28 Glycine [cyto] + 9 Histidine [cyto] + 30 Isoleucine [cyto] + 19 Lysine [cyto] + 27 Leucine [cyto] + 16 Methionine [cyto] + 12 Asparagine [cyto] + 19 Proline [cyto] + 11 Glutamine [cyto] + 18 Arginine [cyto] + 24 Serine [cyto] + 26 Threonine [cyto] + 21 Valine [cyto] + 4 Tryptophan [cyto] + 16 Tyrosine [cyto] => Actin [cyto]
1706. Eicosapentaenoyl_CoA + DG182_204 __> TAG182_204_205 + CoA : Eicosapentaenoyl_CoA [cyto] + DG182_204 [cyto] => TAG182_204_205 [cyto] + CoA [cyto]
1707. Docosatetraenoyl_CoA + DG182_202 __> TAG182_202_224 + CoA : Docosatetraenoyl_CoA [cyto] + DG182_202 [cyto] => TAG182_202_224 [cyto] + CoA [cyto]
1708. Eicosapentaenoyl_CoA + DG203_204 __> TAG203_204_205 + CoA : Eicosapentaenoyl_CoA [cyto] + DG203_204 [cyto] => TAG203_204_205 [cyto] + CoA [cyto]
1709. dUDP@cyto + adp@mito <=> dUDP@mito + adp@cyto : dUDP [cyto] + ADP [mito] <=> dUDP [mito] + ADP [cyto]
1710. Hexanoyl_CoA@cyto __> Hexanoyl_CoA@mito : Hexanoyl_CoA [cyto] => Hexanoyl_CoA [mito]
1711. Malate + NADP+ __> Pyruvate + NADPH : Malate [mito] + NADP+ [mito] => Pyruvate [mito] + NADPH [mito]
1712. Docosahexaenoyl_CoA + 10 CoA + 4 FAD + 10 NAD+ __> 11 Acetyl_CoA + 4 FADH2 + 10 NADH : Docosahexaenoyl_CoA [mito] + 10 CoA [mito] + 4 FAD [mito] + 10 NAD+ [mito] => 11 Acetyl_CoA [mito] + 4 FADH2 [mito] + 10 NADH [mito]
1713. CDP_DG160_161@lyso __> CDP_DG160_161@cyto : CDP_DG160_161 [lyso] => CDP_DG160_161 [cyto]
1714. PC_pool __> PC203_204 : PC_pool [lyso] => PC203_204 [lyso]
1715. Docosahexaenoyl_CoA + CoA + NAD+ __> Acetyl_CoA + NADH + Eicosapentaenoyl_CoA : Docosahexaenoyl_CoA [mito] + CoA [mito] + NAD+ [mito] => Acetyl_CoA [mito] + NADH [mito] + Eicosapentaenoyl_CoA [mito]
1716. N_Acetylspermine + O2 __> H2O2 + N_Acetylspermidine + Aminopropionaldehyde : N_Acetylspermine [cyto] + O2 [cyto] => H2O2 [cyto] + N_Acetylspermidine [cyto] + Aminopropionaldehyde [cyto]
1717. Xanthine + Ribose_1P <=> Xanthosine : Xanthine [cyto] + Ribose_1P [cyto] <=> Xanthosine [cyto]
1718. 4_Methyl_2_oxopentanoate + Lipoamide __> S__3_Methylbutanoyl__dihydrolipoamide : 4_Methyl_2_oxopentanoate [mito] + Lipoamide [mito] => S__3_Methylbutanoyl__dihydrolipoamide [mito]
1719. FMN __> Riboflavin : FMN [cyto] => Riboflavin [cyto]
1720. LDL@ext __> LDL@lyso : LDL [ext] => LDL [lyso]
1721. TAG182_203_226 __> Docosahexaenoic_acid + DG182_203 : TAG182_203_226 [cyto] => Docosahexaenoic_acid [cyto] + DG182_203 [cyto]
1722. ATP + UTP + NH3 __> ADP + CTP : ATP [cyto] + UTP [cyto] + NH3 [cyto] => ADP [cyto] + CTP [cyto]
1723. GlcCerd181_180 __> Glucose + Cerd181_180 : GlcCerd181_180 [lyso] => Glucose [lyso] + Cerd181_180 [lyso]
1724. ATP + dUMP <=> ADP + dUDP : ATP [cyto] + dUMP [cyto] <=> ADP [cyto] + dUDP [cyto]
1725. Triacylglycerol_pool __> TAG203_204_226 : Triacylglycerol_pool [lyso] => TAG203_204_226 [lyso]
1726. PE_pool __> PE182_202 : PE_pool [lyso] => PE182_202 [lyso]
1727. PS_pool __> PS182_203 : PS_pool [lyso] => PS182_203 [lyso]
1728. Sphingosine + ATP __> Sphingosine_1P + ADP : Sphingosine [cyto] + ATP [cyto] => Sphingosine_1P [cyto] + ADP [cyto]
1729. Palmitate + 2 NADPH + Malonyl_CoA __> CoA + 2 NADP+ + Stearate : Palmitate [micro] + 2 NADPH [micro] + Malonyl_CoA [micro] => CoA [micro] + 2 NADP+ [micro] + Stearate [micro]
1730. Fructose_1,6PP __> Fructose_6P : Fructose_1,6PP [cyto] => Fructose_6P [cyto]
1731. CoA + FAD + NAD+ + Butyryl_CoA __> 2 Acetyl_CoA + FADH2 + NADH : CoA [mito] + FAD [mito] + NAD+ [mito] + Butyryl_CoA [mito] => 2 Acetyl_CoA [mito] + FADH2 [mito] + NADH [mito]
1732. Pantothenate@ext __> Pantothenate@cyto : Pantothenate [ext] => Pantothenate [cyto]
1733. gamma_Linolenoyl_CoA + DG160_161 __> TAG160_161_183 + CoA : gamma_Linolenoyl_CoA [cyto] + DG160_161 [cyto] => TAG160_161_183 [cyto] + CoA [cyto]
1734. PE182_204 + Serine __> PS182_204 + Ethanolamine : PE182_204 [cyto] + Serine [cyto] => PS182_204 [cyto] + Ethanolamine [cyto]
1735. IMP + NAD+ __> Xanthosine_5P + NADH : IMP [cyto] + NAD+ [cyto] => Xanthosine_5P [cyto] + NADH [cyto]
1736. Arginine + 2 O2 + NADPH __> Citrulline + NADP+ : Arginine [cyto] + 2 O2 [cyto] + NADPH [cyto] => Citrulline [cyto] + NADP+ [cyto]
1737. HMA <=> _2E__Tetradecenoyl_ACP : HMA [cyto] <=> _2E__Tetradecenoyl_ACP [cyto]
1738. 2_Amino_3_carboxymuconate semialdehyde <=> 2_Aminomuconate semialdehyde : 2_Amino_3_carboxymuconate semialdehyde [cyto] <=> 2_Aminomuconate semialdehyde [cyto]
1739. Docosapentaenoyl_CoA + DG182_203 __> TAG182_203_225 + CoA : Docosapentaenoyl_CoA [cyto] + DG182_203 [cyto] => TAG182_203_225 [cyto] + CoA [cyto]
1740. 156 Alanine + 19 Cysteine + 103 Aspartate + 258 Glutamate + 61 Phenylalanine + 64 Glycine + 39 Histidine + 85 Isoleucine + 207 Lysine + 220 Leucine + 36 Methionine + 74 Asparagine + 30 Proline + 125 Glutamine + 108 Arginine + 108 Serine + 105 Threonine + 91 Valine + 9 Tryptophan + 42 Tyrosine __> Myosin3 : 156 Alanine [cyto] + 19 Cysteine [cyto] + 103 Aspartate [cyto] + 258 Glutamate [cyto] + 61 Phenylalanine [cyto] + 64 Glycine [cyto] + 39 Histidine [cyto] + 85 Isoleucine [cyto] + 207 Lysine [cyto] + 220 Leucine [cyto] + 36 Methionine [cyto] + 74 Asparagine [cyto] + 30 Proline [cyto] + 125 Glutamine [cyto] + 108 Arginine [cyto] + 108 Serine [cyto] + 105 Threonine [cyto] + 91 Valine [cyto] + 9 Tryptophan [cyto] + 42 Tyrosine [cyto] => Myosin3 [cyto]
1741. GlcCerd181_160 __> Glucose + Cerd181_160 : GlcCerd181_160 [lyso] => Glucose [lyso] + Cerd181_160 [lyso]
1742. PGP203_182 __> PG204_182 : PGP203_182 [mito] => PG204_182 [mito]
1743. TAG203_204_226 __> Docosahexaenoic_acid + DG203_204 : TAG203_204_226 [cyto] => Docosahexaenoic_acid [cyto] + DG203_204 [cyto]
1744. Serine <=> Dehydroalanine : Serine [cyto] <=> Dehydroalanine [cyto]
1745. TAG160_161_161 __> Palmitolate + DG160_161 : TAG160_161_161 [cyto] => Palmitolate [cyto] + DG160_161 [cyto]
1746. Tryptophan __> Tryptamine : Tryptophan [cyto] => Tryptamine [cyto]
1747. Triacylglycerol_pool __> TAG180_181_182 : Triacylglycerol_pool [lyso] => TAG180_181_182 [lyso]
1748. NAD+ + 4_Aminobutanal __> 4_Aminobutyrate + NADH : NAD+ [cyto] + 4_Aminobutanal [cyto] => 4_Aminobutyrate [cyto] + NADH [cyto]
1749. Sarcosine __> Glycine + Formaldehyde : Sarcosine [mito] => Glycine [mito] + Formaldehyde [mito]
1750. Propanoyl_CoA + Acetyl_CoA <=> CoA + 2_Methylacetoacetyl_CoA : Propanoyl_CoA [mito] + Acetyl_CoA [mito] <=> CoA [mito] + 2_Methylacetoacetyl_CoA [mito]
1751. Triacylglycerol_pool __> TAG182_202_226 : Triacylglycerol_pool [lyso] => TAG182_202_226 [lyso]
1752. Glutamate + 5_Formiminotetrahydrofolate <=> THF + N_Formimino_L_glutamate : Glutamate [cyto] + 5_Formiminotetrahydrofolate [cyto] <=> THF [cyto] + N_Formimino_L_glutamate [cyto]
1753. Arginine + Glycine <=> Guanidinoacetate + Ornithine : Arginine [cyto] + Glycine [cyto] <=> Guanidinoacetate [cyto] + Ornithine [cyto]
1754. Lauroyl_CoA + Cholesterol __> Cholesterol_ester_laur + CoA : Lauroyl_CoA [cyto] + Cholesterol [cyto] => Cholesterol_ester_laur [cyto] + CoA [cyto]
1755. GTP __> GMP : GTP [cyto] => GMP [cyto]
1756. 4alpha_Methylzymosterol_4_carboxylate + NADP+ <=> 3_Keto_4_methylzymosterol + NADPH : 4alpha_Methylzymosterol_4_carboxylate [micro] + NADP+ [micro] <=> 3_Keto_4_methylzymosterol [micro] + NADPH [micro]
1757. CTP + N_Acetylneuraminate <=> CMP_N_acetylneuraminate : CTP [cyto] + N_Acetylneuraminate [cyto] <=> CMP_N_acetylneuraminate [cyto]
1758. Fructose + ATP __> Fructose_6P + ADP : Fructose [cyto] + ATP [cyto] => Fructose_6P [cyto] + ADP [cyto]
1759. 2 ATP + Glutamine __> 2 ADP + Glutamate + Carbamoyl_P : 2 ATP [cyto] + Glutamine [cyto] => 2 ADP [cyto] + Glutamate [cyto] + Carbamoyl_P [cyto]
1760. Triacylglycerol_pool __> TAG160_161_205 : Triacylglycerol_pool [lyso] => TAG160_161_205 [lyso]
1761. NADPH + Glutamyl_5P __> L_Glutamate 5_semialdehyde + NADP+ : NADPH [mito] + Glutamyl_5P [mito] => L_Glutamate 5_semialdehyde [mito] + NADP+ [mito]
1762. PGP182_183 __> PG182_183 : PGP182_183 [mito] => PG182_183 [mito]
1763. 5 CoA + 4 FAD + 5 NAD+ + trans_Octadec_2_enoyl_CoA __> 5 Acetyl_CoA + 4 FADH2 + 5 NADH + Octanoyl_CoA : 5 CoA [mito] + 4 FAD [mito] + 5 NAD+ [mito] + trans_Octadec_2_enoyl_CoA [mito] => 5 Acetyl_CoA [mito] + 4 FADH2 [mito] + 5 NADH [mito] + Octanoyl_CoA [mito]
1764. PC_pool __> PC182_203 : PC_pool [lyso] => PC182_203 [lyso]
1765. CDP __> CMP : CDP [cyto] => CMP [cyto]
1766. TAG182_204_204 __> Eicosatetraenoic_acid + DG182_204 : TAG182_204_204 [cyto] => Eicosatetraenoic_acid [cyto] + DG182_204 [cyto]
1767. Formylanthranilate <=> Formate + Anthranilate : Formylanthranilate [cyto] <=> Formate [cyto] + Anthranilate [cyto]
1768. NAD+ + _S__3_Hydroxy_2_methylbutyryl_CoA <=> 2_Methylacetoacetyl_CoA + NADH : NAD+ [mito] + _S__3_Hydroxy_2_methylbutyryl_CoA [mito] <=> 2_Methylacetoacetyl_CoA [mito] + NADH [mito]
1769. Triacylglycerol_pool __> TAG182_203_203 : Triacylglycerol_pool [lyso] => TAG182_203_203 [lyso]
1770. Ribose_5P@cyto __> Ribose_5P@micro : Ribose_5P [cyto] => Ribose_5P [micro]
1771. Cysteate <=> Taurine : Cysteate [mito] <=> Taurine [mito]
1772. ATP + Pyridoxamine __> ADP + Pyridoxamine_P : ATP [cyto] + Pyridoxamine [cyto] => ADP [cyto] + Pyridoxamine_P [cyto]
1773. TAG160_161_226 __> Docosahexaenoic_acid + DG160_161 : TAG160_161_226 [cyto] => Docosahexaenoic_acid [cyto] + DG160_161 [cyto]
1774. Uracil@ext <=> Uracil@cyto : Uracil [ext] <=> Uracil [cyto]
1775. Cysteine + O2 <=> 3_Sulfinoalanine : Cysteine [cyto] + O2 [cyto] <=> 3_Sulfinoalanine [cyto]
1776. 2_Methylbutyryl_CoA + Dihydrolipoamide <=> S__2_Methylbutanoyl__dihydrolipoamide + CoA : 2_Methylbutyryl_CoA [mito] + Dihydrolipoamide [mito] <=> S__2_Methylbutanoyl__dihydrolipoamide [mito] + CoA [mito]
1777. Tetrahydrobiopterin + Tryptophan + O2 __> 5_Hydroxy_L_tryptophan + Dihydrobiopterin : Tetrahydrobiopterin [cyto] + Tryptophan [cyto] + O2 [cyto] => 5_Hydroxy_L_tryptophan [cyto] + Dihydrobiopterin [cyto]
1778. Isovaleryl_CoA + Dihydrolipoamide <=> S__3_Methylbutanoyl__dihydrolipoamide + CoA : Isovaleryl_CoA [mito] + Dihydrolipoamide [mito] <=> S__3_Methylbutanoyl__dihydrolipoamide [mito] + CoA [mito]
1779. Glycine + O2 __> Glyoxylate + H2O2 + NH3 : Glycine [peroxy] + O2 [peroxy] => Glyoxylate [peroxy] + H2O2 [peroxy] + NH3 [peroxy]
1780. Maltose __> 2 Glucose : Maltose [cyto] => 2 Glucose [cyto]
1781. DG182_202 + CDP_ethanolamine __> PE182_202 + CMP : DG182_202 [cyto] + CDP_ethanolamine [cyto] => PE182_202 [cyto] + CMP [cyto]
1782. 2PG <=> 3PG : 2PG [cyto] <=> 3PG [cyto]
1783. 8Z_11Z_14Z_17Z_eicosatetraenoyl_CoA + DG160_161 __> TAG160_161_204 + CoA : 8Z_11Z_14Z_17Z_eicosatetraenoyl_CoA [cyto] + DG160_161 [cyto] => TAG160_161_204 [cyto] + CoA [cyto]
1784. 5,10_Methenyl_THF + NADPH __> 5,10_Methylene_THF + NADP+ : 5,10_Methenyl_THF [cyto] + NADPH [cyto] => 5,10_Methylene_THF [cyto] + NADP+ [cyto]
1785. N6,N6,N6_Trimethyl_L_lysine@cyto __> N6,N6,N6_Trimethyl_L_lysine@mito : N6,N6,N6_Trimethyl_L_lysine [cyto] => N6,N6,N6_Trimethyl_L_lysine [mito]
1786. PS_pool __> PS204_224 : PS_pool [lyso] => PS204_224 [lyso]
1787. Proline@cyto + Glutamate@mito <=> Proline@mito + Glutamate@cyto : Proline [cyto] + Glutamate [mito] <=> Proline [mito] + Glutamate [cyto]
1788. AKG + L_2_Aminoadipate <=> 2_Oxoadipate + Glutamate : AKG [mito] + L_2_Aminoadipate [mito] <=> 2_Oxoadipate [mito] + Glutamate [mito]
1789. SAM + N_Methylethanolamine_P <=> SAH + Phosphodimethylethanolamine : SAM [cyto] + N_Methylethanolamine_P [cyto] <=> SAH [cyto] + Phosphodimethylethanolamine [cyto]
1790. CMP_N_acetylneuraminate + O2 + NADPH __> CMP_NeuNGc + NADP+ : CMP_N_acetylneuraminate [cyto] + O2 [cyto] + NADPH [cyto] => CMP_NeuNGc [cyto] + NADP+ [cyto]
1791. beta_Alanine@cyto <=> beta_Alanine@mito : beta_Alanine [cyto] <=> beta_Alanine [mito]
1792. 2_Aminomuconate semialdehyde + NAD+ __> 2_Aminomuconate + NADH : 2_Aminomuconate semialdehyde [cyto] + NAD+ [cyto] => 2_Aminomuconate [cyto] + NADH [cyto]
1793. UDP_N_acetylglucosamine __> N_Acetyl_D_mannosamine + UDP : UDP_N_acetylglucosamine [cyto] => N_Acetyl_D_mannosamine [cyto] + UDP [cyto]

This is Karlstaedt2012 - CardioNet, A Human Metabolic Network (BioModels MODEL1212040000).

Organism: Homo sapiens
Publication: PMID 22929619

Karlstaedt2012 - CardioNet, A Human Metabolic Network
CardioNet is a functionally validated metabolic network of the human cardiomyocyte that enables theorectical studies of cellular metabolic processes.
This model is described in the article:
CardioNet: A human metabolic network suited for the study of cardiomyocyte metabolism.
Karlstaedt A, Fliegner D, Kararigas G, Ruderisch HS, Regitz-Zagrosek V, Holzhütter HG.
BMC Syst Biol. 2012 Aug 29;6(1):114.
Abstract:
BACKGROUND: Availability of oxygen and nutrients in the coronary circulation is a crucial determinant of cardiac performance. Nutrient composition of coronary blood may significantly vary in specific physiological and pathological conditions, for example, administration of special diets, long-term starvation, physical exercise or diabetes. Quantitative analysis of cardiac metabolism from a systems biology perspective may help to a better understanding of the relationship between nutrient supply and efficiency of metabolic processes required for an adequate cardiac output. RESULTS:
Here we present CardioNet, the first large-scale reconstruction of the metabolic network of the human cardiomyocyte comprising 1793 metabolic reactions, including 560 transport processes in six compartments. We use flux-balance analysis to demonstrate the capability of the network to accomplish a set of 368 metabolic functions required for maintaining the structural and functional integrity of the cell. Taking the maintenance of ATP, biosynthesis of ceramide, cardiolipin and further important phospholipids as examples, we analyse how a changed supply of glucose, lactate, fatty acids and ketone bodies may influence the efficiency of these essential processes. CONCLUSIONS:
CardioNet is a functionally validated metabolic network of the human cardiomyocyte that enables theorectical studies of cellular metabolic processes crucial for the accomplishment of an adequate cardiac output. (part 10 of 10)